4-benzyl-2-methyl-1,2,4-thiadiazolidine-3,5-dione
Rattus norvegicus, Comparative Toxicogenomics Database, MeSH C494356

Interactions in context:
- 4-benzyl-2-methyl-1,2,4-thiadiazolidine-3,5-dione inhibits the reaction [gastrodin inhibits the reaction [Glucose results in decreased activity of CAT protein]] (PMID 33764184)
- 4-benzyl-2-methyl-1,2,4-thiadiazolidine-3,5-dione inhibits the reaction [[Glucose co-treated with gastrodin] affects the localization of NFE2L2 protein] (PMID 33764184)

Effects on cell and tissue processes:
- 4-benzyl-2-methyl-1,2,4-thiadiazolidine-3,5-dione inhibits the reaction [gastrodin inhibits the reaction [Glucose results in decreased cellular metabolic process]], in Myocytes, Cardiac, Cell Line (PMID 33764184)
- 4-benzyl-2-methyl-1,2,4-thiadiazolidine-3,5-dione inhibits the reaction [gastrodin inhibits the reaction [[Glucose results in increased detection of oxidative stress] which results in decreased activity of CAT protein]], in Myocytes, Cardiac, Cell Line (PMID 33764184)
- 4-benzyl-2-methyl-1,2,4-thiadiazolidine-3,5-dione inhibits the reaction [gastrodin inhibits the reaction [[Glucose results in increased detection of oxidative stress] which results in decreased superoxide dismutase activity]], in Myocytes, Cardiac, Cell Line (PMID 33764184)
- 4-benzyl-2-methyl-1,2,4-thiadiazolidine-3,5-dione inhibits the reaction [[Glucose results in increased detection of oxidative stress] which results in decreased abundance of Glutathione], in Myocytes, Cardiac, Cell Line (PMID 33764184)
- 4-benzyl-2-methyl-1,2,4-thiadiazolidine-3,5-dione inhibits the reaction [gastrodin inhibits the reaction [Glucose results in increased lactate dehydrogenase activity]], in Myocytes, Cardiac, Cell Line, Extracellular Fluid (PMID 33764184)
- 4-benzyl-2-methyl-1,2,4-thiadiazolidine-3,5-dione inhibits the reaction [[[Glucose co-treated with gastrodin] affects protein import into nucleus] which affects the import of NFE2L2 protein], in Myocytes, Cardiac, Cell Line, Cell Nucleus (PMID 33764184)
- 4-benzyl-2-methyl-1,2,4-thiadiazolidine-3,5-dione inhibits the reaction [gastrodin inhibits the reaction [Glucose results in decreased superoxide dismutase activity]], in Myocytes, Cardiac, Cell Line (PMID 33764184)
